Organism: Serratia proteamaculans 568
Source: RegPrecise 3
Regulator type: RNA regulatory element
Size: 8 genes in 1 operons
Method: comparative genomics reconstruction; positions are relative to the first gene's start codon

Regulated operons:
Operon hisG-hisD-hisC-hisB-hisH-hisA-hisF-hisI
  Element: ACCATCATCACCATC... at -198 (score 111)
  hisG (Spro_1616): ATP phosphoribosyltransferase (EC 2.4.2.17)
  hisD (Spro_1615): Histidinol dehydrogenase (EC 1.1.1.23)
  hisC (Spro_1614): Histidinol-phosphate aminotransferase (EC 2.6.1.9)
  hisB (Spro_1613): Histidinol-phosphatase (EC 3.1.3.15) / Imidazoleglycerol-phosphate dehydratase (EC 4.2.1.19)
  hisH (Spro_1612): Imidazole glycerol phosphate synthase amidotransferase subunit (EC 2.4.2.-)
  hisA (Spro_1611): Phosphoribosylformimino-5-aminoimidazole carboxamide ribotide isomerase (EC 5.3.1.16)
  hisF (Spro_1610): Imidazole glycerol phosphate synthase cyclase subunit (EC 4.1.3.-)
  hisI (Spro_1609): Phosphoribosyl-AMP cyclohydrolase (EC 3.5.4.19) / Phosphoribosyl-ATP pyrophosphatase (EC 3.6.1.31)

Regulon: His_leader regulon
Biological process: Histidine biosynthesis
Regulator family: RF00514
Regulog: His_leader - Enterobacteriales
